MNXR186799: reaction in the MetaNetX namespace

Reaction: 2,4,6-trinitrophenol dihydride-Meisenheimer complex, aci-nitro form (MNXM1107648) + an oxidized factor 420 (MNXM737667) = a reduced factor 420 (MNXM5291) + 2,4,6-trinitrophenol hydride-Meisenheimer complex (MNXM819890)
Not balanced or not checked.
Compounds:
- 2,4,6-trinitrophenol dihydride-Meisenheimer complex, aci-nitro form (MNXM1107648; seedM:cpd35174), C6H6N3O7, charge -1, SMILES O=C1/C(=[N+](\[O-])O)C[C-]([N+](=O)[O-])C/C1=[N+](/[O-])O
- an oxidized factor 420 (MNXM737667; metacycM:Oxidized-Factor-F420), C19H20N3O11P*, charge -1, SMILES [*]C(=O)[C@H](C)OP(=O)([O-])OC[C@@H](O)[C@@H](O)[C@@H](O)CN1C2=CC(O)=CC=C2C=C2C(=O)NC(=O)N=C21
- a reduced factor 420 (MNXM5291; metacycM:Reduced-Factor-F420), C19H22N3O11P*, charge -1, SMILES [*]C(=O)[C@H](C)OP(=O)([O-])OC[C@@H](O)[C@@H](O)[C@@H](O)CN1C2=CC(O)=CC=C2CC2=C1NC(=O)NC2=O
- 2,4,6-trinitrophenol hydride-Meisenheimer complex (MNXM819890; seedM:cpd32799), C6H5N3O7, charge 0, SMILES O=C1C([N+](=O)[O-])=C/C(=[N+](\[O-])O)C/C1=[N+](/[O-])O
EC numbers: 1.3.98.-

The same reaction in each source database:
- ModelSEED rxn46304: H+ + Oxidized-Factor-F420 + 2,4,6-trinitrophenol dihydride-Meisenheimer complex, aci-nitro form = Reduced-Factor-F420 + 2,4,6-trinitrophenol hydride-Meisenheimer complex
